Type: protein
Organism: Homo sapiens

Targets:
1. [this protein] destabilizes HIF1A (indirect). PMID 28296633
2. [this protein] up-regulates the activity of RAB7A by binding. PMID 22467241
3. [this protein] is a component of V-ATPase (complex). PMID 33065002

Regulator: ATP6AP1
Identifier: Q15904
Protein name: V-type proton ATPase subunit S1